Curated chemical-gene interactions, Comparative Toxicogenomics Database
Organism: Danio rerio

Interactions in context:
- the compound inhibits the reaction [Dihydrotestosterone binds to SHBG protein] (PMID 18725242)

Compound: Thyronines (MeSH D013970)
